R.g.-Keto I (cpd14993) in ModelSEED biochemistry

formula C41H58O2, charge 0, mass 582.0; SMILES COC(C)(C)CCC(=O)/C(C)=C/C=C/C(C)=C/C=C/C(C)=C/C=C/C=C(C)/C=C/C=C(C)/C=C/C=C(\C)CCC=C(C)C; InChIKey KAWQESUNKWSPBA-NMWBISKFSA-N

KEGG C16277

Formed in:
- Lycopene => R.g.-Keto I (rxn07637)
Consumed in:
- R.g.-Keto I => R.g.-Keto III (rxn07638)
- R.g.-Keto I => Thiothece-474 (rxn07639)